NOS2P2 (Homo sapiens): relations recorded in Comparative Toxicogenomics Database

NOS2P2 is affected by aristolochic acid A [PMID 33212167].